L-leucine biosynthesis in Heyndrickxia coagulans (Weizmannia coagulans)

Class: Amino-acid biosynthesis

Sub-pathway: L-leucine from 3-methyl-2-oxobutanoate
Step 3 of 4: 3-isopropylmalate dehydrogenase, gene leuB, UniProt P12010, EC 1.1.1.85
  (2R,3S)-3-isopropylmalate + NAD(+) = 4-methyl-2-oxopentanoate + CO2 + NADH [RHEA:32271]
  Cofactors: Mg(2+), Mn(2+)
  Location: Cytoplasm
